Pathway figure: Animal models of eCCA, their oncogenic pathways, and comparative analysis with eCCA and pancreatic cancer
Paper: How to efficiently establish animal models of cholangiocarcinoma: challenges and inspiration. Ruiqiang Gou, et al. Med Rev (2021). 2026 Mar 2;6(2). PMC13134702, F4
Possible Homo sapiens genes, matched automatically to the figure's text: PCCA, MICE, AURKA, PIK3CA, KRAS, MYC, BRAF, CDH1, SMAD4, MUC2, MUC6, MUC5AC, MUC1, CDX2, IDH1, TP53

Caption: Animal models of eCCA, their oncogenic pathways, and comparative analysis with eCCA and pancreatic cancer. (a): eCCA is divided into perihilar CCA and distal CCA, as well as animal models of eCCA, this figure illustrates all the current modeling methods, all are genetically engineered models; (b): Key oncogenic signaling pathways in eCCA animal models. This figure maps experimentally validated pathways to specific models (c): Similarities and differences in molecular pathological characterization and oncogenic signaling pathways between eCCA and pancreatic cancer
